EC 2.7.13.1: protein-histidine pros-kinase (BRENDA)

Protein:
- Physarum polycephalum, Rattus norvegicus, Escherichia coli, Saccharomyces cerevisiae [Huebner 1985, Fujikati 1981, Roberts 1994, Motojima 1994, Motojima 1993, Huang 1991, Wei 1989, Weiss 1988, Hess 1988]
- TM_1654 (G4FG43); Thermotoga maritima, Thermotoga maritima DSM 3109 [Lee 1996]

Natural substrates and products:
- ATP + chemotaxis protein CheA -> ADP + phosphorylated chemotaxis protein CheA (sensory transduction in chemotaxis); Escherichia coli [Hess 1988]

Substrates and products:
- ATP + histone H4 -> ADP + phosphohistone H4; Saccharomyces cerevisiae, Physarum polycephalum [Wei 1989]
- ATP + histone H4 -> ADP + phosphohistone H4 (product: formation of 1-phosphohistidine isomer); Physarum polycephalum, Rattus norvegicus [Huebner 1985, Fujikati 1981]
- ATP + histone H4 -> ADP + phosphohistone H4 (product: phosphorylation of His 75); Physarum polycephalum, Saccharomyces cerevisiae [Huebner 1985, Huang 1991]
- ATP + histone H4 L-histidine -> ADP + histone H4 Npi-phospho-L-histidine; Saccharomyces cerevisiae [Huang 1991]
- ATP + protein L-histidine -> ADP + phosphohistidine containing protein (CheA, i.e. chemotaxis protein of E. coli); Escherichia coli [Hess 1988]
- ATP + protein L-histidine -> ADP + phosphohistidine containing protein (NRII, i.e. regulatory protein of E. coli); Escherichia coli [Weiss 1988]
- ATP + protein L-histidine -> ADP + phosphohistidine containing protein (P36, i.e. 36 kDa protein of rat); Rattus norvegicus [Motojima 1994, Motojima 1993]
- ATP + protein L-histidine -> ADP + phosphohistidine containing protein (proteins: OmpR, i.e. regulator protein of E. coli); Escherichia coli [Roberts 1994]

Metals and ions:
- not activated by Ca2+, Zn2+, Fe2+, Cu2+; Saccharomyces cerevisiae [Huang 1991]
- Co2+ (2 mM, activation); Saccharomyces cerevisiae [Huang 1991]
- Mg2+ (15-20 mM, activation); Saccharomyces cerevisiae [Huang 1991]
- Mn2+ (1.5 mM, activation); Saccharomyces cerevisiae [Huang 1991]

Activators (+):
- GTP (activation); Rattus norvegicus [Motojima 1993]
- Recombinant RAS protein (activation); Rattus norvegicus [Motojima 1993]

Inhibitors (-):
- KCl; Saccharomyces cerevisiae [Huang 1991]
- NaCl; Saccharomyces cerevisiae [Huang 1991]

KM:
- 0.00025 mM for ATP (in presence of activators: GTP or recombinant RAS protein); Rattus norvegicus [Motojima 1993]
- 0.00125 mM for ATP (in absence of activators: GTP or recombinant RAS protein); Rattus norvegicus [Motojima 1993]
- 0.017 mM for histone H4; Saccharomyces cerevisiae [Huang 1991]
- 0.06 mM for ATP (ATP in form of MgATP2-); Saccharomyces cerevisiae [Huang 1991]

Specific activity:
- 0.19 µmol/min/mg; Saccharomyces cerevisiae [Huang 1991]

Function:
- metabolism (the enzyme is part of the phosphotransfer signal transduction system); Thermotoga maritima [Lee 1996]

Localisation:
- membrane; Escherichia coli, Rattus norvegicus [Roberts 1994, Motojima 1994, Motojima 1993]
- membrane (HpkA possesses one membrane-spanning segment located at the extreme N-terminus); Thermotoga maritima [Lee 1996]
- nucleus; Physarum polycephalum, Rattus norvegicus, Saccharomyces cerevisiae [Huebner 1985, Fujikati 1981, Wei 1989]

Source tissue:
- liver; Rattus norvegicus [Fujikati 1981, Motojima 1994, Motojima 1993]

Post-translational modification:
- phosphoprotein (in an in vitro assay, truncated HpkA protein is autophosphorylated in the presence of ATP. Thus, the N-terminal hydrophobic region is not required for kinase activity. Phosphotransfer between truncated enzyme (HpkA) and the DNA-binding response regulator (DrrA) is demonstrated in vitro with the partially purified proteins. The phosphorylation reactions are strongly temperature dependent); Thermotoga maritima [Lee 1996]

Subunits:
- after solubilization the enzyme dissociates to proteins of 25000 and 10000 kDa, the 25000 kDa fragment being a dimer; Escherichia coli [Roberts 1994]
- monomer (1 * 32000, SDS-PAGE); Saccharomyces cerevisiae [Huang 1991]

Molecular weight:
- 32000 Da (gel filtration); Saccharomyces cerevisiae [Huang 1991]
- 36000 Da (gel filtration); Escherichia coli [Roberts 1994]
- 70000 Da (HPLC); Rattus norvegicus [Motojima 1994]

Cloning:
- truncated HpkA lacking the putative membrane-spanning N-terminal amino acids is expressed in Escherichia coli; Thermotoga maritima [Lee 1996]

Purification:
- partial; Rattus norvegicus, Thermotoga maritima [Motojima 1994, Lee 1996]

Names used:
- histidine protein kinase; Thermotoga maritima [Lee 1996]
- HpkA; Thermotoga maritima [Lee 1996]

References:
[Huebner 1985] Huebner, V.D.; Matthews, H.R. Phosphorylation of histidine in proteins by a nuclear extract of Physarum polycephalum plasmodia (1985), J. Biol. Chem., 260, 16106-16113.
[Fujikati 1981] Fujikati, J.M.; Fung, G.; Oh, E.Y.; Smith, R.A. Characterization of chemical and enzymatic acid-labile phosphorylation of histone H4 using phosphorus-31 nuclear magnetic resonance (1981), Biochemistry, 20, 3658-3664.
[Roberts 1994] Roberts, D.L.; Bennett, D.W.; Forst, S.A. Identification of the site of phosphorylation on the osmosensor, EnvZ, of Escherichia coli (1994), J. Biol. Chem., 269, 8728-8733.
[Motojima 1994] Motojima, K.; Goto, S. Histidyl phosphorylation and dephosphorylation of P36 in rat liver extract (1994), J. Biol. Chem., 269, 9030-9037.
[Motojima 1993] Motojima, K.; Goto, S. A protein histidine kinase induced in rat liver by peroxisome proliferators. In vitro activation by Ras protein and guanine nucleotides (1993), FEBS Lett., 319, 75-79.
[Huang 1991] Huang, J.; Wei, Y.K.; Osterberg, L.; Matthews, H.R. Purification of a protein histidine kinase from the yeast Saccharomyces cerevisiae. The first member of this class of protein kinases (1991), J. Biol. Chem., 266, 9023-9031.
[Wei 1989] Wei, Y.F.; Morgan, J.E.; Matthews, H.R. Studies of histidine phosphorylation by a nuclear protein histidine kinase show that histidine-75 in histone H4 is masked in nucleosome core particles and in chromatin (1989), Arch. Biochem. Biophys., 268, 546-550.
[Weiss 1988] Weiss, V.; Magasanik, B. Phosphorylation of nitrogen regulator I (NRI) of Escherichia coli (1988), Proc. Natl. Acad. Sci. USA, 85, 8919-8923.
[Hess 1988] Hess, J.F.; Bourret, R.B.; Simon, M.I. Histidine phosphorylation and phosphoryl group transfer in bacterial chemotaxis (1988), Nature, 336, 139-143.
[Lee 1996] Lee, P.; Stock, A. Characterization of the genes and proteins of a two-component system from the hyperthermophilic bacterium Thermotoga maritima (1996), J. Bacteriol., 178, 5579-5585 .